One subsystem of Recon3D, a genome-scale metabolic model of Homo sapiens, version 3.01: 116 reactions and 28 genes.

1. Acgagbside Hs Intracellular Transport
   Alpha-GalNac-Globoside [cytosol] <-> Alpha-GalNac-Globoside [Golgi apparatus]
   Evidence: PMID 15907394
   Note: unknown mechanism for transport - however must get to other intracellular compartments (e.g. lysosome for degradation) NJ

2. Blood Group Intracellular Transport
   Type Iiia Glycolipid [Golgi apparatus] <-> Type Iiia Glycolipid [cytosol]
   Note: unknown mechanism, however these blood groups need to make it to the extracellular surface of cells NJ

3. Blood Group Intracellular Transport
   Type Iiiab [Golgi apparatus] <-> Type Iiiab [cytosol]
   Note: unknown mechanism, however these blood groups need to make it to the extracellular surface of cells NJ

4. N-Acetyl-Galactosamine Intracellular Transport
   N-Acetyl-D-Galactosamine [Golgi apparatus] <-> N-Acetyl-D-Galactosamine [cytosol]
   Note: unknown mechanism - may be vesicular NJ

5. Acgbgbside Hs Intracellular Transport
   Beta-GalNac-Globoside [cytosol] <-> Beta-GalNac-Globoside [Golgi apparatus]
   Evidence: PMID 15907394
   Note: unknown mechanism for transport - however must get to other intracellular compartments (e.g. lysosome for degradation) NJ

6. Acn13Acngalgbside Hs Intracellular Transport
   Sialyl-(1,3)-Sialyl-(2,6)-Galactosylgloboside [cytosol] <-> Sialyl-(1,3)-Sialyl-(2,6)-Galactosylgloboside [Golgi apparatus]
   Evidence: PMID 8206147
   Note: unknown mechanism for transport - intracellular transport occurs, most details are unknown - see for example Varki glycobiology text or numerous reviews (PMID: 8206147) NJ

7. Acn23Acngalgbside Intracellular Transport
   Salyl-(2,3)-Sialyl-(2,6)-Galactosylgloboside [cytosol] <-> Salyl-(2,3)-Sialyl-(2,6)-Galactosylgloboside [Golgi apparatus]
   Evidence: PMID 8206147
   Note: unknown mechanism for transport - intracellular transport occurs, most details are unknown - see for example Varki glycobiology text or numerous reviews (PMID: 8206147) NJ

8. Blood Group Intracellular Transport
   3',8'-LD1 [Golgi apparatus] <-> 3',8'-LD1 [cytosol]
   Note: unknown mechanism, however these blood groups need to make it to the extracellular surface of cells NJ

9. Acnacngalgbside Hs Intracellular Transport
   Disialyl-Galactosylgloboside [cytosol] <-> Disialyl-Galactosylgloboside [Golgi apparatus]
   Evidence: PMID 8206147
   Note: unknown mechanism for transport - intracellular transport occurs, most details are unknown - see for example Varki glycobiology text or numerous reviews (PMID: 8206147) NJ

10. Blood Group Intracellular Transport
   Vi3Neuac-Nlc6Cer [Golgi apparatus] <-> Vi3Neuac-Nlc6Cer [cytosol]
   Note: unknown mechanism, however these blood groups need to make it to the extracellular surface of cells NJ

11. Acetate Transport, Golgi Apparatus
   Acetate [cytosol] <-> Acetate [Golgi apparatus]
   Evidence: PMID 15755952

12. Ceramide Transport Protein
   N-Acylsphingosine [cytosol] <-> N-Acylsphingosine [Golgi apparatus]
   Genes: CERT1
   Evidence: PMID 12803919, 14685229, 15596449, 15907394
   Note: non-vesicular intracellular transport of ceramide

13. Ceramide Transport Protein
   D-Glucosyl-N-Acylsphingosine [cytosol] <-> D-Glucosyl-N-Acylsphingosine [Golgi apparatus]
   Genes: CERT1
   Evidence: PMID 12803919, 14685229, 15596449, 15907394
   Note: non-vesicular intracellular transport of glucocerebroside

14. Choline Phosphate Intracellular Transport
   Choline Phosphate [cytosol] <-> Choline Phosphate [Golgi apparatus]
   Note: unknown mechanism for transport - no strong evidence to indicate further lysosomal or golgi metabolism NJ

15. Choline Intracellular Transport
   Choline [Golgi apparatus] <-> Choline [cytosol]
   Note: unknown mechanism NJ

16. CO2 Golgi Transport
   CO2 [cytosol] <-> CO2 [Golgi apparatus]

17. Transport of Coenzyme A (Diffusion), Golgi Apparatus
   CoA [cytosol] <-> CoA [Golgi apparatus]

18. Digalsgalside Hs Intracellular Transport
   Digalactosylceramidesulfate [cytosol] <-> Digalactosylceramidesulfate [Golgi apparatus]
   Evidence: PMID 8206147
   Note: unknown mechanism for transport - intracellular transport occurs, most details are unknown - see for example Varki glycobiology text or numerous reviews (PMID: 8206147) NJ

19. Digalside Hs Intracellular Transport
   Digalactosylceramide [cytosol] <-> Digalactosylceramide [Golgi apparatus]
   Note: unknown mechanism for transport - however must get to other intracellular compartments (e.g. lysosome for degradation) NJ

20. Transport of F1Alpha  (from Golgi to Lysosome)
   F1Alpha [Golgi apparatus] <-> F1Alpha [lysosome]

21. Blood Group Intracellular Transport
   Iii3Fuc-Nlc6Cer [Golgi apparatus] <-> Iii3Fuc-Nlc6Cer [cytosol]
   Note: unknown mechanism, however these blood groups need to make it to the extracellular surface of cells NJ

22. Blood Group Intracellular Transport
   Lea Glycolipid [Golgi apparatus] <-> Lea Glycolipid [cytosol]
   Note: unknown mechanism, however these blood groups need to make it to the extracellular surface of cells NJ

23. Blood Group Intracellular Transport
   (Gal)2 (GalNac)1 (Glc)1 (GlcNac)1 (LFuc)2 (Cer)1 [Golgi apparatus] <-> (Gal)2 (GalNac)1 (Glc)1 (GlcNac)1 (LFuc)2 (Cer)1 [cytosol]
   Note: unknown mechanism, however these blood groups need to make it to the extracellular surface of cells NJ

24. Blood Group Intracellular Transport
   Iv3-A-Neuac,Iii3-A-Fuc-Nlc4Cer [Golgi apparatus] <-> Iv3-A-Neuac,Iii3-A-Fuc-Nlc4Cer [cytosol]
   Note: unknown mechanism, however these blood groups need to make it to the extracellular surface of cells NJ

25. Blood Group Intracellular Transport
   Iv3-A-Neu5Ac,Iii4-A-Fuc-Lc4Cer [Golgi apparatus] <-> Iv3-A-Neu5Ac,Iii4-A-Fuc-Lc4Cer [cytosol]
   Note: unknown mechanism, however these blood groups need to make it to the extracellular surface of cells NJ

26. Blood Group Intracellular Transport
   Ley Glycolipid [Golgi apparatus] <-> Ley Glycolipid [cytosol]
   Note: unknown mechanism, however these blood groups need to make it to the extracellular surface of cells NJ

27. Blood Group Intracellular Transport
   V3Fuc,Iii3Fuc-Nlc6Cer [Golgi apparatus] <-> V3Fuc,Iii3Fuc-Nlc6Cer [cytosol]
   Note: unknown mechanism, however these blood groups need to make it to the extracellular surface of cells NJ

28. Blood Group Intracellular Transport
   (Gal)4 (Glc)1 (GlcNac)3 (LFuc)3 (Cer)1 [Golgi apparatus] <-> (Gal)4 (Glc)1 (GlcNac)3 (LFuc)3 (Cer)1 [cytosol]
   Note: unknown mechanism, however these blood groups need to make it to the extracellular surface of cells NJ

29. Blood Group Intracellular Transport
   (Gal)3 (Glc)1 (GlcNac)2 (LFuc)3 (Cer)1 [Golgi apparatus] <-> (Gal)3 (Glc)1 (GlcNac)2 (LFuc)3 (Cer)1 [cytosol]
   Note: unknown mechanism, however these blood groups need to make it to the extracellular surface of cells NJ

30. Blood Group Intracellular Transport
   Leb Glycolipid [Golgi apparatus] <-> Leb Glycolipid [cytosol]
   Note: unknown mechanism, however these blood groups need to make it to the extracellular surface of cells NJ

31. Blood Group Intracellular Transport
   Lacto-N-Fucopentaosyl Iii Ceramide [Golgi apparatus] <-> Lacto-N-Fucopentaosyl Iii Ceramide [cytosol]
   Note: unknown mechanism, however these blood groups need to make it to the extracellular surface of cells NJ

32. Blood Group Intracellular Transport
   (Gal)3 (Glc)1 (GlcNac)1 (LFuc)2 (Cer)1 [Golgi apparatus] <-> (Gal)3 (Glc)1 (GlcNac)1 (LFuc)2 (Cer)1 [cytosol]
   Note: unknown mechanism, however these blood groups need to make it to the extracellular surface of cells NJ

33. Transport of Fucosyl Galactosylgloboside, Golgi Apparatus
   Fucosyl Galactosylgloboside [cytosol] <-> Fucosyl Galactosylgloboside [Golgi apparatus]
   Evidence: PMID 8206147
   Note: unknown mechanism for transport - intracellular transport occurs, most details are unknown - see for example Varki glycobiology text or numerous reviews (PMID: 8206147) NJ

34. Transport of Gal-GlcNac-Gal Globoside, Golgi Apparatus
   Gal-GlcNac-Gal Globoside [cytosol] <-> Gal-GlcNac-Gal Globoside [Golgi apparatus]
   Evidence: PMID 8206147
   Note: unknown mechanism for transport - intracellular transport occurs, most details are unknown - see for example Varki glycobiology text or numerous reviews (PMID: 8206147) NJ

35. Blood Group Intracellular Transport
   (Gal)3 (Glc)1 (GlcNac)1 (LFuc)1 (Cer)1 [Golgi apparatus] <-> (Gal)3 (Glc)1 (GlcNac)1 (LFuc)1 (Cer)1 [cytosol]
   Note: unknown mechanism, however these blood groups need to make it to the extracellular surface of cells NJ

36. Blood Group Intracellular Transport
   (Gal)4 (Glc)1 (GlcNac)2 (LFuc)1 (Cer)1 [Golgi apparatus] <-> (Gal)4 (Glc)1 (GlcNac)2 (LFuc)1 (Cer)1 [cytosol]
   Note: unknown mechanism, however these blood groups need to make it to the extracellular surface of cells NJ

37. Blood Group Intracellular Transport
   (Gal)6 (Glc)1 (GlcNac)3 (LFuc)2 (Cer)1 [Golgi apparatus] <-> (Gal)6 (Glc)1 (GlcNac)3 (LFuc)2 (Cer)1 [cytosol]
   Note: unknown mechanism, however these blood groups need to make it to the extracellular surface of cells NJ

38. Transport of Gal-Gal-Gal-Gal-Gal-Glc-Cer
   Gal-Gal-Gal-Gal-Gal-Glc-Cer [cytosol] <-> Gal-Gal-Gal-Gal-Gal-Glc-Cer [Golgi apparatus]
   Evidence: PMID 8206147
   Note: unknown mechanism for transport - intracellular transport occurs, most details are unknown - see for example Varki glycobiology text or numerous reviews (PMID: 8206147) NJ

39. Transport of Galactosyl Glucosyl Ceramide
   Galactosyl Glucosyl Ceramide [cytosol] <-> Galactosyl Glucosyl Ceramide [Golgi apparatus]
   Note: unknown mechanism for transport - however must get to other intracellular compartments (e.g. lysosome for degradation) NJ

40. Galactocerebroside Intracellular Transport
   D-Galactosyl-N-Acylsphingosine [cytosol] <-> D-Galactosyl-N-Acylsphingosine [Golgi apparatus]
   Note: unknown mechanism for transport - not known if it is energy dependent or not, recycling and IC transport is important to get it to other areas of the cell NJ

41. Transport of Gd1Beta
   Gd1Beta [cytosol] <-> Gd1Beta [Golgi apparatus]
   Evidence: PMID 8206147
   Note: unknown mechanism for transport - intracellular transport occurs, most details are unknown - see for example Varki glycobiology text or numerous reviews (PMID: 8206147) NJ

42. Transport of Gd1C
   Gd1C [cytosol] <-> Gd1C [Golgi apparatus]
   Evidence: PMID 8206147
   Note: unknown mechanism for transport - intracellular transport occurs, most details are unknown - see for example Varki glycobiology text or numerous reviews (PMID: 8206147) NJ

43. Transport of Guanosine-5'-Diphosphate
   GDP [cytosol] <-> GDP [Golgi apparatus]
   Note: unknown mechanism for transport - likely translocated, unknown transporter/mechanism though NJ

44. HMR_7743
   H+ [cytosol] + GDP [cytosol] <-> H+ [Golgi apparatus] + GDP [Golgi apparatus]
   Genes: KPNA6 or XPO7 or XPO6

45. Glucose Transport, Golgi Apparatus
   D-Glucose [cytosol] <-> D-Glucose [Golgi apparatus]
   Genes: SLC2A1
   Evidence: PMID 15384581

46. Transport of Gp1C Alpha
   Gp1C Alpha [cytosol] <-> Gp1C Alpha [Golgi apparatus]
   Evidence: PMID 8206147
   Note: unknown mechanism for transport - intracellular transport occurs, most details are unknown - see for example Varki glycobiology text or numerous reviews (PMID: 8206147) NJ

47. Transport of Gp1C
   Gp1C [cytosol] <-> Gp1C [Golgi apparatus]
   Evidence: PMID 8206147
   Note: unknown mechanism for transport - intracellular transport occurs, most details are unknown - see for example Varki glycobiology text or numerous reviews (PMID: 8206147) NJ

48. Transport of Gq1Balpha
   Gq1Balpha [cytosol] <-> Gq1Balpha [Golgi apparatus]
   Evidence: PMID 8206147
   Note: unknown mechanism for transport - intracellular transport occurs, most details are unknown - see for example Varki glycobiology text or numerous reviews (PMID: 8206147) NJ

49. Transport of Gq1B
   Gq1B [cytosol] <-> Gq1B [Golgi apparatus]
   Evidence: PMID 8206147
   Note: unknown mechanism for transport - intracellular transport occurs, most details are unknown - see for example Varki glycobiology text or numerous reviews (PMID: 8206147) NJ

50. Transport of Gt1A
   Gt1A [cytosol] <-> Gt1A [Golgi apparatus]
   Evidence: PMID 8206147
   Note: unknown mechanism for transport - intracellular transport occurs, most details are unknown - see for example Varki glycobiology text or numerous reviews (PMID: 8206147) NJ

51. H2O Transport, Golgi Apparatus
   H2O [cytosol] <-> H2O [Golgi apparatus]

52. Proton Diffusion, Golgi Apparatus
   H+ [Golgi apparatus] <-> H+ [cytosol]

53. Potassium Transport via Proton Antiport
   H+ [Golgi apparatus] + Potassium [cytosol] <-> H+ [cytosol] + Potassium [Golgi apparatus]
   Genes: SLC9A7 or SLC9A8
   Evidence: PMID 11279194, 15522866

54. Mannose Efflux from Golgi Apparatus
   D-Mannose [Golgi apparatus] -> D-Mannose [cytosol]

55. Sodium Proton Antiporter (H:Na Is 1:1)
   Sodium [cytosol] + H+ [Golgi apparatus] <-> H+ [cytosol] + Sodium [Golgi apparatus]
   Genes: SLC9A7 or SLC9A8
   Evidence: PMID 11279194, 15522866

56. Transport of 9-O-Acetylated Gd3, Golgi Apparatus
   9-O-Acetylated Gd3 [cytosol] <-> 9-O-Acetylated Gd3 [Golgi apparatus]
   Evidence: PMID 8206147
   Note: unknown mechanism for transport - intracellular transport occurs, most details are unknown - see for example Varki glycobiology text or numerous reviews (PMID: 8206147) NJ

57. Transport of 9-O-Acetylated Gt3, Golgi Apparatus
   9-O-Acetylated Gt3 [cytosol] <-> 9-O-Acetylated Gt3 [Golgi apparatus]
   Evidence: PMID 8206147
   Note: unknown mechanism for transport - intracellular transport occurs, most details are unknown - see for example Varki glycobiology text or numerous reviews (PMID: 8206147) NJ

58. Phosphatidate Scramblase
   Phosphatidate [cytosol] <-> Phosphatidate [Golgi apparatus]
   Evidence: PMID 10856717

59. 3'-Phosphoadenylyl Sufate Golgi Transport
   3'-Phosphoadenylyl Sulfate [cytosol] <-> 3'-Phosphoadenylyl Sulfate [Golgi apparatus]
   Genes: SLC35B2
   Evidence: PMID 12716889

60. Adenosine 3', 5'-Bisphosphate Golgi Transport
   Adenosine 3,5-Bismonophosphate [Golgi apparatus] -> Adenosine 3,5-Bismonophosphate [cytosol]

61. Phosphatidylcholine Scramblase
   Phosphatidylcholine [cytosol] <-> Phosphatidylcholine [Golgi apparatus]
   Evidence: PMID 10856717

62. Phosphatidylethanolamine Scramblase
   Phosphatidylethanolamine [cytosol] <-> Phosphatidylethanolamine [Golgi apparatus]
   Evidence: PMID 10856717

63. Phosphate Transport, Golgi Apparatus
   Orthophosphate [Golgi apparatus] -> Orthophosphate [cytosol]

64. Phosphatidylserine Scramblase
   Phosphatidylserine [cytosol] <-> Phosphatidylserine [Golgi apparatus]
   Evidence: PMID 10856717

65. Ser/Thr Transport (from Golgi to Lysosome)
   Protein-Linked Serine Or Threonine Residue (O-Glycosylation Site) [Golgi apparatus] <-> Protein-Linked Serine Or Threonine Residue (O-Glycosylation Site) [lysosome]
   Evidence: PMID 10811962, 11161786

66. Transport of Sulfatide Galactocerebroside
   Sulfatide Galactocerebroside [cytosol] <-> Sulfatide Galactocerebroside [Golgi apparatus]
   Note: unknown mechanism for transport - however must get to other intracellular compartments (e.g. lysosome for degradation) NJ

67. Sphingomyelin Intracellular Transport
   Sphingomyelin [cytosol] <-> Sphingomyelin [Golgi apparatus]
   Evidence: PMID 15907394
   Note: unknown mechanism for transport - however must get to other intracellular compartments (e.g. lysosome for degradation) NJ

68. UDPgalactose Transport, Golgi Apparatus
   Uridine-5'-Diphosphate-D-Galactose [cytosol] -> Uridine-5'-Diphosphate-D-Galactose [Golgi apparatus]
   Evidence: PMID 11117433

69. UDP-Gal Golgi Transport via CMP Antiport
   Uridine-5'-Diphosphate-D-Galactose [cytosol] + Uridine-5'-Monophosphate [Golgi apparatus] <-> Uridine-5'-Diphosphate-D-Galactose [Golgi apparatus] + Uridine-5'-Monophosphate [cytosol]
   Genes: SLC35A2
   Evidence: PMID 11784306, 8889805, 9010752, 9399569, 9562625

70. UDPglca Golgi Transport via UMP Antiport
   Uridine-5'-Diphosphate-Glucuronate [Golgi apparatus] + Uridine-5'-Monophosphate [cytosol] <-> Uridine-5'-Diphosphate-Glucuronate [cytosol] + Uridine-5'-Monophosphate [Golgi apparatus]

71. UDP-Glc Golgi Transport via CMP Antiport
   Uridine-5'-Diphosphate-Glucose [cytosol] + Uridine-5'-Monophosphate [Golgi apparatus] <-> Uridine-5'-Monophosphate [cytosol] + Uridine-5'-Diphosphate-Glucose [Golgi apparatus]
   Genes: SLC35A3 or SLC35B4 or SLC35D2
   Evidence: PMID 10393322, 15082721, 15607426, 15911612, 1730575, 3093474

72. UDP-Xyl Golgi Transport via CMP Antiport
   Uridine-5'-Monophosphate [Golgi apparatus] + Uridine-5'-Diphosphate-Alpha-D-Xylose [cytosol] <-> Uridine-5'-Monophosphate [cytosol] + Uridine-5'-Diphosphate-Alpha-D-Xylose [Golgi apparatus]
   Genes: SLC35B4
   Evidence: PMID 15911612, 1730575, 3093474

73. UDP-Galnac Golgi Transport via CMP Antiport
   Uridine-5'-Monophosphate [Golgi apparatus] + Uridine-5'-Diphosphate-N-Acetyl-D-Galactosamine [cytosol] <-> Uridine-5'-Diphosphate-N-Acetyl-D-Galactosamine [Golgi apparatus] + Uridine-5'-Monophosphate [cytosol]
   Genes: SLC35A2
   Evidence: PMID 11784306, 8889805, 9010752, 9399569, 9562625

74. UDP-GlcNac Golgi Transport via CMP Antiport
   Uridine-5'-Diphosphate-N-Acetyl-Alpha-D-Glucosamine [cytosol] + Uridine-5'-Monophosphate [Golgi apparatus] <-> Uridine-5'-Diphosphate-N-Acetyl-Alpha-D-Glucosamine [Golgi apparatus] + Uridine-5'-Monophosphate [cytosol]
   Genes: SLC35D2
   Evidence: PMID 15082721, 15607426

75. HMR_0917
   Uridine-5'-Monophosphate [cytosol] -> Uridine-5'-Monophosphate [Golgi apparatus]

76. Xyl-L-Ser (Protein) Transport from Endoplasmic Reticulum to Golgi Apparatus
   Xyl-L-Ser (Protein) [endoplasmic reticulum] -> Xyl-L-Ser (Protein) [Golgi apparatus]
   Evidence: PMID 8496172
   Note: immunocytochemistry, subcellular fractionation, and electron microscopy have demonstrated that xylosylation begins in the ER and continues in the early Golgi [Kearns, J Biol Chem 1993] PMID: 8496172 NCD

77. Transport of gncore  1, Golgi Apparatus
   GlcNac-Alpha-1,4-Core 1 [Golgi apparatus] <-> GlcNac-Alpha-1,4-Core 1 [cytosol]

78. Transport of gncore  2, Golgi Apparatus
   GlcNac-Alpha-1,4-Core 2 [Golgi apparatus] <-> GlcNac-Alpha-1,4-Core 2 [cytosol]

79. Diacylglycerol Golgi Export
   Diglyceride [Golgi apparatus] -> Diglyceride [cytosol]

80. Phytoceramide Transport, Golgi Apparatus
   Phytoceramide [cytosol] -> Phytoceramide [Golgi apparatus]

81. Sphinganine Intracellular Transport
   Sphinganine [cytosol] <-> Sphinganine [Golgi apparatus]

82. Sphingosine Intracellular Transport
   Sphingosine [cytosol] <-> Sphingosine [Golgi apparatus]

83. Dihydroceramide Transport, Golgi Apparatus
   Dihydroceramide [cytosol] -> Dihydroceramide [Golgi apparatus]

84. Phytosphingosine Transport, from Golgi to Cytosol (Flippase?)
   Phytosphingosine [Golgi apparatus] -> Phytosphingosine [cytosol]

85. Fatty Acid Intracellular Transport
   R Total [cytosol] <-> R Total [Golgi apparatus]

86. Transport of Gd1A
   N-Acetylneuraminosyl-D-Galactosyl-N-Acetyl-D-Galactosaminyl-(N-Acetylneuraminosyl)-D-Galactosyl-D-Glucosylceramide Dianion [Golgi apparatus] -> N-Acetylneuraminosyl-D-Galactosyl-N-Acetyl-D-Galactosaminyl-(N-Acetylneuraminosyl)-D-Galactosyl-D-Glucosylceramide Dianion [cytosol]

87. ADP/ATP Transporter, Golgi
   ATP [cytosol] + ADP [Golgi apparatus] -> ADP [cytosol] + ATP [Golgi apparatus]

88. HMR_0652
   Cytidine-5'-Diphosphate-Ethanolamine [cytosol] <-> Cytidine-5'-Diphosphate-Ethanolamine [Golgi apparatus]

89. HMR_4313
   D-Sorbitol [cytosol] <-> D-Sorbitol [Golgi apparatus]
   Genes: ARCN1 or COPE or COPA or COPB1 or COPG2 or COPG1 or COPB2

90. HMR_4902
   Oxygen [cytosol] <-> Oxygen [Golgi apparatus]

91. HMR 4955
   Disialyl-T Antigen [Golgi apparatus] -> Disialyl-T Antigen [cytosol]

92. HMR_6577
   1-Phosphatidyl-1D-Myo-Inositol [cytosol] <-> 1-Phosphatidyl-1D-Myo-Inositol [Golgi apparatus]

93. HMR_6578
   ATP [Golgi apparatus] <-> ATP [cytosol]
   Genes: ARCN1 or COPE or COPA or COPB1 or COPG2 or COPG1 or COPB2

94. HMR 7182
   (Gal)1 (GalNAc)1 (GlcNAc)1 (Ser/Thr)1 [Golgi apparatus] -> (Gal)1 (GalNAc)1 (GlcNAc)1 (Ser/Thr)1 [extracellular space]

95. HMR 7330
   (GlcNAc)7 (Man)3 (Asn)1 [Golgi apparatus] -> (GlcNAc)7 (Man)3 (Asn)1 [extracellular space]

96. HMR 7431
   Protein-Linked Serine Residue (Glycosaminoglycan Attachment Site) [cytosol] <-> Protein-Linked Serine Residue (Glycosaminoglycan Attachment Site) [Golgi apparatus]

97. HMR 7432
   Protein-Linked Serine Residue (Glycosaminoglycan Attachment Site) [Golgi apparatus] <-> Protein-Linked Serine Residue (Glycosaminoglycan Attachment Site) [lysosome]

98. HMR_7435
   Uridine-5'-Diphosphate-N-Acetyl-Alpha-D-Glucosamine [cytosol] -> Uridine-5'-Diphosphate-N-Acetyl-Alpha-D-Glucosamine [Golgi apparatus]

99. HMR 7437
   Sialyl-Tn Antigen [Golgi apparatus] -> Sialyl-Tn Antigen [cytosol]

100. HMR_7759
   L-Citrulline [cytosol] <-> L-Citrulline [Golgi apparatus]
   Genes: SFXN3

101. HMR_7761
   Dopamine [cytosol] <-> Dopamine [Golgi apparatus]
   Genes: SLC29A4

102. HMR 8084
   3,5-Cyclic Guanosine Monophosphate [cytosol] <-> 3,5-Cyclic Guanosine Monophosphate [Golgi apparatus]

103. HMR 8086
   3,5-Cyclic Adenosine Monophosphate [cytosol] <-> 3,5-Cyclic Adenosine Monophosphate [Golgi apparatus]

104. HMR_9199
   Zinc [cytosol] -> Zinc [Golgi apparatus]
   Genes: SLC30A6 or SLC30A7

105. HMR 9665
   AMP [Golgi apparatus] <-> AMP [cytosol]

106. HMR_9666
   Phosphatidate-Ld-Pc-Pool [Golgi apparatus] -> Phosphatidate-Ld-Pc-Pool [cytosol]

107. HMR 9667
   ((N-Acetyl-D-Glucosaminyl)5-(Alpha-D-Mannosyl)2-Beta-D-Mannosyl-Diacetylchitobiosyl)-L-Asparagine (Protein) [Golgi apparatus] <-> ((N-Acetyl-D-Glucosaminyl)5-(Alpha-D-Mannosyl)2-Beta-D-Mannosyl-Diacetylchitobiosyl)-L-Asparagine (Protein) [cytosol]

108. HMR 9669
   Core 5 [Golgi apparatus] <-> Core 5 [cytosol]

109. HMR 9670
   Core 7 [Golgi apparatus] <-> Core 7 [cytosol]

110. HMR 9671
   Core 8 [Golgi apparatus] <-> Core 8 [cytosol]

111. Cholesterol Efflux (ATP Depedent), Golgi Apparatus, EC 2.8.2.2
   H2O [cytosol] + ATP [cytosol] + Cholesterol [Golgi apparatus] -> H+ [cytosol] + ADP [cytosol] + Orthophosphate [cytosol] + Cholesterol [cytosol]
   Genes: ABCA1
   Evidence: PMID 10655069, 12600718

112. HMR 1916
   Cholesterol [cytosol] <-> Cholesterol [Golgi apparatus]
   Genes: HDLBP or NPC1

113. Transport of Cytidine-5'-Monophosphate-N-Acetyl-Beta-Neuraminate via CMP Antiport, Golgi Apparatus
   Cytidine 5'-Monophosphate [Golgi apparatus] + Cytidine-5'-Monophosphate-N-Acetyl-Beta-Neuraminate [cytosol] <-> Cytidine 5'-Monophosphate [cytosol] + Cytidine-5'-Monophosphate-N-Acetyl-Beta-Neuraminate [Golgi apparatus]
   Genes: SLC35A1
   Evidence: PMID 12759756, 9010752, 9644260

114. HMR_0717
   Cytidine 5'-Monophosphate [cytosol] <-> Cytidine 5'-Monophosphate [Golgi apparatus]

115. Transport of Guanosine-5'-Diphosphate-L-Fucose via CMP Antiport, Golgi Apparatus
   Guanosine-5'-Diphosphate-L-Fucose [cytosol] + Guanosine-5'-Monophosphate [Golgi apparatus] <-> Guanosine-5'-Diphosphate-L-Fucose [Golgi apparatus] + Guanosine-5'-Monophosphate [cytosol]
   Genes: SLC35C1
   Evidence: PMID 11326279, 11326280

116. Transport of GMP, Golgi Apparatus
   Guanosine-5'-Monophosphate [cytosol] <-> Guanosine-5'-Monophosphate [Golgi apparatus]
   Evidence: PMID 7706277

Genes: CERT1, ABCA1, SLC35A1, SLC35C1, SLC2A1, SLC9A7, SLC9A8, SLC35B2, SLC35A2, SLC35A3, SLC35B4, SLC35D2, HDLBP, NPC1, ARCN1, COPE, COPA, COPB1, COPG2, COPG1, COPB2, KPNA6, XPO7, XPO6, SFXN3, SLC29A4, SLC30A6, SLC30A7

Subsystem: Transport, golgi apparatus